Organism: Escherichia coli K-12 MG1655
Source: RegulonDB 14.5
Location: 2563592-2564372, forward strand
Promoter sequences: the transcription start is the capital letter

Genes in order:
1. yffQ (b2448): CPZ-55 prophage; uncharacterized protein YffQ
2. yffR (b2449): CPZ-55 prophage; uncharacterized protein YffR

Transcription units:
- yffQ, yffR. Weak evidence.

Operon: yffQR
